MNXR159046: Beta-ketoacyl CoA thiolase (16:4 3-oxo-(6Z,9Z,12Z,15Z))

Reaction: 3-oxo-(6Z,9Z,12Z,15Z)-hexadecatetraenoyl-CoA (MNXM1091881) + CoA (MNXM727276) = (4Z,7Z,10Z,13Z)-tetradecatetraenoyl-CoA (MNXM1094258) + acetyl-CoA (MNXM1104266)
Not balanced or not checked.

The same reaction in each source database:
- BiGG KAT164_3OXO6Z9Z12Z15Z_m (Beta-ketoacyl CoA thiolase (16:4 3-oxo-(6Z,9Z,12Z,15Z))): Acetyl-CoA + (4Z,7Z,10Z,13Z)-tetradecatetraenoyl-CoA = Coenzyme A + 3-oxo-(6Z,9Z,12Z,15Z)-hexadecatetraenoyl-CoA
